CYP8A1
Class: enzyme
Family: CYP5, CYP7 and CYP8 families; Prostaglandin synthases
Genes: human PTGIS; mouse Ptgis; rat Ptgis

Ligands:
1. Approved drug: tranylcypromine (inhibitor, inhibition; human; PMID 824685)
2. compound 7p [PMID: 7861416] (inhibitor, inhibition; pIC50 6.0; human; PMID 7861416)